Renin-angiotensin system, its interaction with tumor hypoxia and angiogenesis and subsequent functional impact on tumor phenotype
Renin-Angiotensin System in Lung Tumor and Microenvironment Interactions. Maria Joana Catarata, et al. Cancers (Basel). 2020 Jun;12(6):1457. PMC7352181, F1

Schematic representation of the renin-angiotensin system, its interaction with tumor hypoxia and angiogenesis and subsequent functional impact on tumor phenotype. Full line arrows represent positive effects, whereas dashed lines with blunt ends represent inhibitory effects. Angiotensinogen, a precursor of angiotensin peptides, is the only known naturally occurring renin substrate. Ang I is processed by ACE or ACE2 to produce Ang II and Ang-(1–7), respectively. Alternatively, Ang I can be converted to Ang II through chymase. Ang-(1–7) can be generated from Ang I, via Ang-(1–9), a pathway that utilizes both ACE2 and ACE, or by neprilysin that hydrolyzes Ang I directly to Ang-(1–7). Ang II acts in cells through two classes of seven trans-membrane G protein-coupled receptors: the angiotensin type I (AT1) and angiotensin type II (AT2) receptors. Upon binding of Ang II to ATR1, a downstream intracellular cascade is induced that results in cell proliferation, fibrosis and hypoxia by generating reactive oxygen species and subsequently pro-inflammatory and pro-angiogenic signals. The AT1 receptor is overexpressed in neoplastic tissues, suggesting its involvement in carcinogenesis. The role of AT2 receptors in cancer remains controversial, although including pro-apoptotic and anti-proliferative effects. Ang-(1–7) binds to MasR and counteracts the resulting effects of Ang II/AT1 receptor activation, preventing tissue remodeling, improving vascular and cardiac function, and promoting the downregulation of cell proliferation, migration and metastasis. Hypoxia up-regulates Ang II, ACE, and AT1 receptor, while downregulating ACE2 and AT2 receptor. Local angiotensin II predominantly exists in the hypoxic regions of tumors, while these tumor cells produce Ang II by a chymase-dependent mechanism. Subsequently, the hypoxic tumor microenvironment induces the upregulation of the ACE/Ang II/AT1R axis, which is associated with the hallmarks of cancer, while it downregulates the ACE2/Ang-(1–7)/Mas receptor axis. ACE, angiotensin converting enzyme; ACE2, angiotensin converting enzyme 2; AMNA, aminopeptidase A; AMNN, aminopeptidase N; Ang, angiotensin; AT1R, angiotensin receptor 1; AT2R, angiotensin receptor 2; AT4R, angiotensin receptor 4; CAGE, chymostatin-sensitive angiotensin II-generating enzyme; COX-2, cyclooxygenase 2; EMT, epithelial-to-mesenchymal transition; HIF1α, hypoxia-inducible factor 1-alpha; MASR, Mas receptor; NADPH, hydro-nicotinamide adenine dinucleotide phosphate; TGFβ1, transforming growth factor beta 1; t-PA, tissue-plasminogen activator; VEGF, vascular endothelial growth factor.

Possible Homo sapiens genes, matched automatically to the figure's text: ACE2, ACE, CTSD
